Metabolic rewiring in the bone microenvironment
Metabolic adaptations in cancer progression. Yiming Peng-Winkler, et al. Physiol Rev. 2026 Jan 01;106(1). PMC7618854, F11

Bone metastases exhibit enhanced glycolysis, tricarboxylic acid (TCA) cycle and pentose phosphate pathway (PPP) activity, which is in part supported by bone-marrow adipocytes. These adipocytes also provide lipids and promote fatty acid oxidation (FAO) in cancer cells. To successfully progress as a metastasis, cancer cells need to remodel the extracellular matrix (ECM), either by hydroxyapatite-activated secretion of matrix metalloproteinases (MMP) or activation of osteoclasts by serine and lactate. GLUT1, Glucose transporter 1; HK2, Hexokinase 2; ENO2, Enolase 2; PSAT1, Phosphoserine aminotransferase 1; PSPH, Phosphoserine phosphatase; LDHA, Lactate dehydrogenase A; MCT1/4, Monocarboxylate transporter 1/4; AMPK, Adenosine monophosphate activated protein kinase; FABP4, Fatty acid binding protein 4; CD36, Cluster of differentiation 36

Candidate Homo sapiens genes, from OCR of the figure and alias matching: HK2, PSAT1, ENO2, PSPH, LDHA, FABP4, CD36
